NOG2 (SGD:S000005336)
Organism: Saccharomyces cerevisiae S288C
Type: Gene Ontology causal activity model

Annotated activities:
- NOG2 has GTPase activity [sequence similarity: PMID 11583615]
- NOG2 has large ribosomal subunit rRNA binding [direct assay: PMID 24240281]
- NOG2 acts in ribosomal large subunit export from nucleus [mutant phenotype: PMID 11583615]
- NOG2 acts in regulation of ribosomal subunit export from nucleus (input preribosome, large subunit precursor) [mutant phenotype: PMID 24240281]
Other statements:
- NOG2 (located in nucleolus) [direct assay: PMID 11707418]
- NOG2 (located in nucleoplasm) [direct assay: PMID 11707418]
- NOG2 (located in nucleus) [high throughput direct assay: PMID 26928762]
- NOG2 (part of preribosome, large subunit precursor) [high throughput direct assay: PMID 17443350]